Pathway: L-threonine degradation via oxydo-reductase pathway
Organism: Pyrococcus horikoshii (strain ATCC 700860 / DSM 12428 / JCM 9974 / NBRC 100139 / OT-3)

Class: Amino-acid degradation

Sub-pathway: glycine from L-threonine
Step 1 of 2: L-threonine 3-dehydrogenase, gene tdh (PH0655), UniProt O58389, EC 1.1.1.103
  L-threonine + NAD(+) = (2S)-2-amino-3-oxobutanoate + NADH + H(+) [RHEA:13161] PMID:15902509, PMID:16233775
  Cofactors: Zn(2+)
  Regulation: Is totally inhibited by EDTA in vitro.
  Location: Cytoplasm
  Evidence for the pathway: curator inference (PMID:16233775)
